Organism: Homo sapiens

Regulation collected from pathway and interaction resources:
CDC7 (Cell division cycle 7-related protein kinase) acts on [this gene product] [ACSN, HPRD, Lit-BM-17, PhosphoPoint, SPIKE; PMID 15279786, 17018296, 17102137, 17116885, 17296725, 17303408, 17582221, 17660363, 18590585, 19793801, 7575488, 15232106, 17145710]
Binding partners, no direction known: CDC45 [HPRD, Lit-BM-17, SPIKE; PMID 15232106, 17145710]; CDC6 [HPRD, Lit-BM-17, SPIKE, Wang; PMID 15232106, 17145710]; MCM2 [HPRD, Lit-BM-17, SPIKE, Wang; PMID 12614612, 15232106, 17145710]; MCM3 [HPRD, Lit-BM-17, SPIKE, Wang; PMID 12614612, 15232106, 17145710]; MCM5 [HPRD, Lit-BM-17, SPIKE, Wang; PMID 15232106, 17145710]; MCM7 [HPRD, Wang; PMID 12614612]; ORC1 [HINT, HPRD, IntAct, Lit-BM-17, SPIKE, Wang; PMID 16549788, 17716973, 22398447, 26496610, 28112645, 32808929, 33298899, 15232106, 17145710]; ORC2 [HINT, HPRD, IntAct, Lit-BM-17, SPIKE, Wang; PMID 11323433, 11395502, 16549788, 17716973, 26496610, 28112645, 32808929, 33298899, 9765232, 15232106, 12004060, 20850016, 17145710]; ORC3 [HINT, HPRD, Lit-BM-17, SPIKE, Wang; PMID 11323433, 11395502, 17716973, 28112645, 32808929, 33298899, 15232106, 10402192, 17145710]; ORC4 [HINT, HPRD, Lit-BM-17, SPIKE, Wang; PMID 17716973, 28112645, 32808929, 33298899, 15232106, 11395502, 9765232, 17145710]; ORC6 [DIP, HINT, Wang; PMID 18234858]

Intercellular roles and location: intracellular, transmembrane

Target: ORC5
Identifier: O43913
Protein name: Origin recognition complex subunit 5